# Zur - Chloroflexia

Organism: Chloroflexia
Source: RegPrecise 3
Regulator type: Transcription factor
Regulation mode: repressor
Genomes: Herpetosiphon aurantiacus ATCC 23779 (11 genes); Chloroflexus aggregans DSM 9485 (8 genes); Roseiflexus sp. RS-1 (3 genes); Roseiflexus castenholzii DSM 13941 (4 genes); Chloroflexus sp. Y-400-fl (3 genes)
Most common sites: TAATGATATATAGTATCAATA, TATTGATATAATATATCAGTA, TATTGATATCAAGTATCAATA, TAATGATACTTTGTATCAATA, TAATGATACATTATATCAATA, TATTGATATATTGTATCAATA

Regulated gene orthologs, most conserved first:
- znuA (Zinc ABC transporter, periplasmic-binding protein ZnuA): 5 of 5 genomes (Haur_2064, Cagg_2043, RoseRS_1258, Rcas_1591, Chy400_2148)
- znuC (Zinc ABC transporter, ATP-binding protein ZnuC): 5 of 5 genomes (Haur_2065, Cagg_2044, RoseRS_1257, Rcas_1590, Chy400_2149)
- znuB (Zinc ABC transporter, permease protein ZnuB): 5 of 5 genomes (Haur_2066, Cagg_2045, RoseRS_1256, Rcas_1589, Chy400_2150)
- yciC (Putative metal chaperone involved in Zn homeostasis, COG0523 family): 3 of 5 genomes (Haur_0639, Cagg_0608, Rcas_2945)
- yciC2 (Putative metal chaperone, involved in Zn homeostasis, GTPase of COG0523 family): 2 of 5 genomes (Haur_2074, Cagg_0321)
- zur (Zinc homeostasis transcriptional regulator Zur, Fur family): 2 of 5 genomes (Haur_2073, Cagg_2024)
- Haur_2300 (cold-shock DNA-binding domain protein): 1 of 5 genomes (Haur_2300)
- Rcas_3893 (hypothetical protein): 1 of 5 genomes (Haur_4472)
- yciC3 (Putative metal chaperone involved in Zn homeostasis, COG0523 family): 1 of 5 genomes (Haur_2062)
- fmdB (putative regulatory protein, FmdB family): 1 of 5 genomes (Cagg_0322)
- COG0701 (predicted permease): 1 of 5 genomes (Cagg_2028)

Biological process: Zinc homeostasis
Effector: Zinc ion, (Zn2+)
Regulator family: FUR
